# Glycerol Phosphate Shuttle (SMP0000124, PW000026)

Organism: Homo sapiens
Category: Metabolite Pathway / Metabolic

## Steps
1. D-Glyceraldehyde 3-phosphate + NAD + Phosphoric acid <=> Glyceric acid 1,3-biphosphate + NADH; enzyme: Glyceraldehyde-3-phosphate dehydrogenase (GAPDH); in Cytoplasm
2. NADH + Dihydroxyacetone phosphate => Glycerol 3-phosphate + NAD; enzyme: Glycerol-3-phosphate dehydrogenase [NAD(+)], cytoplasmic (GPD1); EC 1.1.1.8; in Cytoplasm
3. Quinone + Glycerol 3-phosphate => Dihydroxyacetone phosphate + Hydroquinone; enzyme: Glycerol-3-phosphate dehydrogenase, mitochondrial (GPD2); EC 1.1.5.3; in Mitochondrion

## Linked pathways
Gluconeogenesis (SMP0000128) via Glyceric acid 1,3-biphosphate, D-Glyceraldehyde 3-phosphate

## Proteins
Glycerol-3-phosphate dehydrogenase [NAD(+)], cytoplasmic (GPD1, P21695); Glycerol-3-phosphate dehydrogenase, mitochondrial (GPD2, P43304); Glyceraldehyde-3-phosphate dehydrogenase (GAPDH, P04406)

## Metabolites
D-Glyceraldehyde 3-phosphate; Dihydroxyacetone phosphate; Glyceric acid 1,3-biphosphate; Glycerol 3-phosphate; Hydroquinone; NAD; NADH; Phosphoric acid; Quinone

## Description
The glycerol phosphate shuttle also known as the glycerophosphate shuttle. It shuttles electrons to mitochondrial carriers in the oxidative phosphorylation pathway from cytosolic NADH. This shuttle relies on mitochondrial glycerol-3-phosphate dehydrogenase (mGPDH). This is also a common process for the cell to regenerate cytosolic NAD+ for other processes.

## References
PMID 23220394, PMID 24587137, PMID 6096136, PMID 6096821, PMID 2987855, PMID 24549054, PMID 7772607, PMID 14702039, PMID 7821823, PMID 8549872, PMID 8682323